# DVU2086 regulon

Organism: Desulfovibrio vulgaris Hildenborough
Source: RegPrecise 3
Regulator type: Transcription factor
Size: 1 genes in 1 operons
Method: comparative genomics reconstruction; positions are relative to the first gene's start codon

Regulated operons:
- COG3382. Site: AAGTGGTAC-(16)-GACTGGGTC-(6)-CATCCACTT at 11 (score 15.6). Genes: COG3382 (DVU2087): hypothetical protein.

Regulator family: GntR/MocR
Regulator locus tag: DVU2086
Regulog: DVU2086 - Desulfovibrionales
